A KEGG ortholog group

Functional classification:
* KEGG Orthology (KO) > Not Included in Pathway or Brite > Unclassified: genetic information processing > Protein processing

This ortholog is urease accessory protein.
KEGG ortholog K03187
Symbol: ureE

Genes in model organisms:
* Pseudomonas aeruginosa PAO1: ureE
* Synechocystis sp. PCC 6803: ureE

Cross-references:
* COG: COG2371

References:
* Kim JK et al. The UreEF fusion protein provides a soluble and functional form of the UreF urease accessory protein. J Bacteriol 188:8413-20 (2006) doi:10.1128/JB.01265-06
